3,4-di-O-caffeoylquinic acid
Homo sapiens, Comparative Toxicogenomics Database, MeSH C478100

3,4-di-O-caffeoylquinic acid results in decreased expression of protein:
- CCND1, TP53 (PMID 21872580)

3,4-di-O-caffeoylquinic acid results in increased activity of protein:
- CASP3 (PMID 21872580)

3,4-di-O-caffeoylquinic acid results in increased expression of protein:
- CDKN1B (PMID 21872580)

3,4-di-O-caffeoylquinic acid affects the localization of protein:
- CYCS (PMID 21872580)

3,4-di-O-caffeoylquinic acid binds to protein:
- IGF1R (PMID 34338272)
